Mycophenolic acid
KEGG drug group DG00739

[Members]
D05096  Mycophenolic acid (USAN/INN)
D00752  Mycophenolate mofetil (JAN/USP)  <JP/US>
D05094  Mycophenolate mofetil hydrochloride (USAN)  <US>
D05095  Mycophenolate sodium (USP)  <US>

[Comment]
ATC code: L04AA06
